N-desmethyl-gliotoxin (cpd35662) in ModelSEED biochemistry

formula C12H12N2O4S2, charge 0, mass 312.358; SMILES O=C1N2[C@H]3C(=CC=C[C@@H]3O)C[C@@]23SS[C@]1(CO)NC3=O; InChIKey XBSZMUDABCOEST-OSTYVCCYSA-N

MetaCyc CPD-17051

Formed in:
- 3-benzyl-3,6 -disulfide-6-(hydroxymethyl)-DKP => N-desmethyl-gliotoxin (rxn47443)
Consumed in:
- S-Adenosyl-L-methionine + N-desmethyl-gliotoxin <=> S-Adenosyl-homocysteine + H+ + gliotoxin (rxn46976)